Pathway figure: Disease associations in the hypothalamus (genes regulated at p<0.001; fold change > ±1.5)
Paper: Effects of acute dieldrin exposure on neurotransmitters and global gene transcription in largemouth bass (Micropterus salmoides) hypothalamus. Christopher J. Martyniuk, et al. Neurotoxicology. ;31(4):356-366. PMC2882520, F3
Text mining of the figure suggests these Homo sapiens genes: INS, JAG1, C1S, GFER, SLC4A1, PC, SLC12A3, VIL1, GALK1, PNMT, MYLK, MED28, BIRC2, C1QBP, FES, CREB1, TOPBP1, CCNB1, MCM2, DCK, PELP1, PRC1, ESR2

Caption: Pathway analysis of disease associations in the hypothalamus (genes regulated at p<0.001; fold change > ±1.5). Green indicates a down-regulation in the gene and red indicates an induction in gene expression. Each connection has two or more references supporting the association or relationship. Note that dieldrin-mediated genes are located in a variety of cellular compartments and are predominantly induced after treatment.
